MNXR130054: lactoylglutathione lyase

Reaction: Glutathione ethyl ester-methylglyoxal hemithioacetal (MNXM167827) = S-Lactoylglutathionyl ethyl ester (MNXM169068)
Not balanced or not checked.
Compounds:
- Glutathione ethyl ester-methylglyoxal hemithioacetal (MNXM167827; sabiorkM:25822)
- S-Lactoylglutathionyl ethyl ester (MNXM169068; sabiorkM:25819), C15H25N3O8S, charge 0, SMILES CCOC(=O)CN=C(O)[C@H](CSC(=O)[C@@H](C)O)N=C(O)CC[C@H](N)C(=O)O
EC numbers: 4.4.1.5 (lactoylglutathione lyase)

The same reaction in each source database:
- SABIO-RK 10801: Glutathione ethyl ester-methylglyoxal hemithioacetal = S-Lactoylglutathionyl ethyl ester
